SPEN (Homo sapiens): relations recorded in PhosphoSitePlus

SPEN has its phosphorylation controlled by CHEK1 [PMID 19276368, 21851590]; PAK1 [PMID 15824732, 27251275].